Pathway: gluconeogenesis
Organism: Lactiplantibacillus plantarum (strain ATCC BAA-793 / NCIMB 8826 / WCFS1) (Lactobacillus plantarum)

Class: Carbohydrate biosynthesis

Member: Glucose-6-phosphate isomerase, gene pgi (lp_2502), UniProt Q88UI4, EC 5.3.1.9
  alpha-D-glucose 6-phosphate = beta-D-fructose 6-phosphate [RHEA:11816]
  Location: Cytoplasm
  Evidence for the pathway: by sequence model
Member: Triosephosphate isomerase, gene tpiA (lp_0791), UniProt Q88YH4, EC 5.3.1.1
  D-glyceraldehyde 3-phosphate = dihydroxyacetone phosphate [RHEA:18585]
  Location: Cytoplasm
  Function: Involved in the gluconeogenesis. Catalyzes stereospecifically the conversion of dihydroxyacetone phosphate (DHAP) to D-glyceraldehyde-3-phosphate (G3P).
  Evidence for the pathway: by sequence model
